Curated chemical-gene interactions, Comparative Toxicogenomics Database
Organism: Caenorhabditis elegans

The compound results in decreased expression of mRNA:
- abt-1, abt-3, abt-5, abu-1, abu-10, abu-11, abu-15, abu-6, abu-7, abu-8, abu-9, AC7.3, acbp-8, acdh-5, acdh-8, acl-13, acox-1.5, acp-2, acp-3, acs-10, acs-15, acs-18, acs-6, act-2, adal-1, AH6.3, air-1, air-2, alg-3, alg-4, alg-5, alh-4, aly-2, aman-1, amt-1, ani-1, ani-2, anp-1, ant-1.3, ant-1.4, apc-10, apc-2, apn-1, apx-1, aqp-8, ari-1.4, arp-6, asah-2, asb-1, asfl-1, B0001.2, B0001.7, B0024.4, B0035.18, B0035.3, B0041.8, B0205.1, B0205.10, B0207.1, B0207.6, B0207.7, B0218.5, B0218.7, B0222.5, B0244.9, B0252.5, B0261.6, B0261.7, B0273.1, B0280.11, B0280.17, B0304.2, B0361.11, B0379.7, B0391.10, B0393.9, B0496.1, B0511.11, basl-1, basl-2, bath-15, bath-28, bath-29, bath-30, bath-35, bath-41, best-12, best-15, best-21, bir-2, bli-6, bmk-1, btb-19, btb-2, btb-20, bub-1, C01G10.1, C01G10.14, C01G12.13, C01G12.3, C01G12.9, C01G5.4, C01G6.2, C01G8.1, C02F12.5, C02F5.2, C02F5.5, C03B8.3, C03C10.2, C03C11.1, C04E6.4, C04E6.5, C04F12.7, C04G2.10, C04G2.3, C04G2.5, C04G6.6, C04H5.7, C05B5.2, C05C10.2, C05C10.5, C05C10.7, C05C12.5, C06A12.3, C06A1.3, C06A1.4, C06A5.8, C06C6.7, C06C6.8, C06E2.5, strt-7, C07A4.3, C08F11.10, C08F8.3, C08F8.6, C08G5.3, C09B8.4, C09B9.2, spe-55, C09B9.7, C09D4.3, C09F9.1, C09G5.7, C09H10.9, C09H5.7, C10C5.3, C10C5.4, C10C6.3, C10C6.7, C10C6.9 (PMID 26418576)
- C10G11.8, C10H11.7, C11E4.7, C13F10.6, C13G5.2, C14A4.13, C14A6.13, C14A6.6, C14B1.2, C14B1.7, C14C10.1, C14F11.4, C15A11.2, C15A11.4, C15A11.7, C15C6.2, C15F1.5, C15H11.1, C15H7.3, C15H7.4, C16A11.10, C16A11.3, C16A11.4, C16A11.5, C16A11.7, C16A3.2, C16C8.11, C16C8.16, C16C8.4, C16C8.5, C17D12.5, C17E4.1, C17G10.3, C17H12.11, C17H12.12, C17H12.3, C17H12.5, C18A3.7, C18E9.8, C18G1.9, C18H2.5, C18H7.4, C18H7.7, C23G10.1, C24A11.1, C24D10.2, C24F3.2, C25A8.2, C25A8.5, C25G4.7, C25G4.8, C25H3.1, C26B2.2, C26C6.6, C26G2.2, C27B7.6, C27B7.9, C27C7.1, C27D6.11, C27D8.1, C27D8.2, C27F2.7, C28A5.1, C28A5.2, C28A5.6, C28C12.1, C28C12.11, C28C12.12, C28D4.5, C29A12.1, C29G2.6, C30F12.4, C30G12.2, C30G12.6, C30G7.3, C31H1.1, C31H1.5, C31H5.6, C32D5.4, C32E8.4, C33A12.19, C33C12.4, C33C12.7, C33F10.1, C33F10.11, C33F10.12, C33F10.8, C33G8.2, C33H5.16, C34B2.3, C34B2.4, C34D4.10, C34D4.2, C34D4.3, C34E11.2, C34F11.1, C34F11.2, C34F11.5, C34G6.3, C35A5.3, C35C5.9, C35E7.10, C36B1.11, C36E6.8, C36F7.5, C36H8.1, C37A2.8, C37C3.1, C37C3.9, C38C3.3, C38C6.5, C39B5.5, C39D10.7, C39D10.8, C42C1.9, C43E11.5, C43G2.3, C44B9.2, C44B9.3, C45G9.9, C46A5.1, C46A5.6, C46E10.1, C46H11.6, C47A4.3, C47D12.5, C47E12.10, C47E12.11, C47E12.12, C47E8.1, C47E8.10, C47E8.11, C48B4.10, C48B4.11, C48B4.7, C48B4.8, C48B4.9, C48B6.4, C49C3.2, C49C3.6, C49C3.7, C49C8.1, C49C8.3, C49F5.3, C50B6.3, C50E10.1, C50E10.2, C50F2.5, C50F4.10, C52E4.7 (PMID 26418576)
- C53B4.2, C53B7.2, C53D6.10, C54D10.10, C54G4.2, C54G4.3, C54G4.9, C55A6.7, C55B7.10, C55B7.11, C55C3.3, C55C3.4, C56A3.8, C56C10.6, cah-5, cas-2, catp-4, cbd-1, cbs-2, CD4.10, CD4.8, cdc-25.1, cdc-7, cdh-5, cdk-1, cdk-7, ced-3, ceh-60, cep-1, cest-10, cest-28, cey-2, cey-3, cgh-1, chhy-1, chil-22, chk-2, cht-3, cids-1, cin-4, clc-10, clec-119, clec-123, clec-155, clec-175, clec-209, clec-236, clec-41, clec-56, clec-73, clec-79, clec-85, clec-87, clec-88, clec-91, clh-1, clp-3, clp-6, cmt-1, cnnm-5, cnp-2, coh-3, coh-4, col-101, col-106, col-119, col-12, col-120, col-122, col-124, col-129, col-133, col-137, col-138, col-139, col-140, col-141, col-142, col-143, col-146, col-149, col-159, col-160, col-175, col-178, col-181, col-184, col-19, col-20, col-39, col-49, col-60, col-63, col-77, col-8, col-80, col-81, col-88, col-91, col-92, col-93, col-95, col-96, com-1, comp-1, cpb-1, cpb-2, cpb-3, cpg-1, cpg-2, cpg-22, cpg-3, cpg-4, csc-1, csp-2, csr-1, ctf-4, cyb-1, cyb-2.1, cyb-2.2, cyb-3, cyc-2.2, cye-1, cyk-4, cyk-7, cylc-1, cyn-2, cyn-9, cyp-31A2, cyp-31A3, cyp-32A1, cyp-34A2, cyp-34A8, cysl-4, D1014.2, D1022.9, D1044.6, D1046.2, D1054.10, D1065.3, D1081.12, D1081.19, D1081.5, D1086.10, D1086.11, D1086.17, D2005.4, D2030.7, D2030.8, D2045.5 (PMID 26418576)
- daf-18, daz-1, dct-9, decr-1.2, decr-1.3, deps-1, dgtr-1, dhhc-12, dhhc-13, dhs-11, dhs-14, dhs-21, dnj-22, dnj-26, dod-23, dos-1, dro-1, dsb-1, dsb-3, duo-1, dut-1, DY3.8, E02H4.7, E03H12.5, E03H12.7, eco-1, ect-2, edg-1, EEED8.13, EEED8.14, egc-1, egc-2, egg-1, egg-2, egg-4, egg-5, ego-1, egrh-2, elo-7, elo-8, emb-1, eme-1, enpp-1, ent-2, ent-3, enu-3.2, epic-1, erh-1, erh-2, exo-3, exos-3, F01D4.5, F01F1.11, F01G10.5, F01G4.4, F02E9.3, F07E5.8, F07G6.10, F07H5.10, F08F3.6, F08F8.6, F08H9.2, F09C12.8, F09E10.1, F09G2.8, F10C1.3, F10D11.2, F10D11.3, F10D11.5, F10E7.2, F10E9.2, F10G8.1, F10G8.2, F11F1.1, F11G11.4, F12A10.1, F13A7.1, F13A7.14, F13A7.7, F13D12.5, F13E9.5, F13H8.12, F13H8.8, F14B8.4, F14D2.11, F14E5.8, F14F7.4, F15D3.4, F15G9.1, F16B4.4, F17E9.5, F18A1.7, F19B2.12, F20D1.22, F20D6.6, F20H11.4, F21A3.4, F21D5.3, F21D9.2, F21F3.2, F21H7.2, F21H7.5, F22B3.8, F22D3.4, F22D6.9, F22E5.17, F23A7.8, F23B12.1, F23B2.7, F23D12.11, F23F1.10, F23F12.12, F23F1.6, F25B5.3, F25E2.2, F25F2.1, F25H5.2, F25H5.7, F25H5.8, F26A1.1, F26A1.3, F26A1.4, F26A3.5, F26B1.8, F26D2.10, F26F4.5, F26F4.6, F26F4.8, F26H11.4, F27C1.1, F27D4.8, F28E10.4, F28F8.9, F29B9.7, F30A10.13, F30F8.1, F31E8.5, F32B4.2, F32B5.1, F32B6.4, F32D1.7, F32E10.9, F32H2.10, F32H2.7, F33D11.2, F33D11.7, F33E11.2, F34D10.4, F34D10.9, F35C11.5 (PMID 26418576)
- F35C5.1, F35F11.2, F35G12.5, F36A2.11, F36A2.12, F36A2.14, F36A4.2, F36A4.4, F36D1.4, F36D1.6, F36D3.4, F36D3.5, F36D3.8, F36G9.13, F36G9.3, F36H12.14, F36H12.4, F36H1.3, F36H9.4, F37A4.4, F37A4.5, F37A8.1, F37A8.2, F37C12.18, F38A5.6, F38B2.6, F38E1.3, F38H4.4, F38H4.6, gtnt-28, F40D4.17, F40E12.2, F40E3.5, F40F12.3, F40F9.3, F40G12.10, F41G3.5, F41H10.2, F42A8.1, F42A9.3, F42A9.6, F42A9.7, F42C5.5, F42G4.2, F42G8.8, F43C11.3, F43E2.12, F43E2.6, F43G6.3, F43G9.4, F44B9.8, F44D12.11, F44D12.6, F44D12.8, F44E2.7, F44E7.5, F44F4.10, F44G3.7, F44G4.5, F45F2.11, F46A9.1, F46A9.2, F46F11.8, F46F5.11, F47B3.7, F47D12.7, F47E1.4, F47G6.3, F48C1.5, F48F5.2, F49C12.15, F52B5.2, F52E1.14, F52F12.8, F52H3.6, F53B2.5, F53B6.4, F53B6.7, F53C3.1, F53G12.8, F54C9.3, F54D10.5, F54D1.1, F54D5.4, F54E12.2, F54F12.1, F54F7.2, F54H12.7, F54H12.8, F54H5.2, F55A11.4, F55A11.8, F55B11.2, F55B11.3, F55C5.2, F55D12.5, F55D12.6, F55F8.7, F55G1.6, F55H2.7, F56A8.4, F56D1.1, F56D5.2, F56D6.13, F56F11.4, F56F4.3, F56G4.7, F56H1.3, F57A10.2, F57A8.6, F57C9.4, F57F4.1, F57H12.5, F58A4.2, F58A6.5, F58A6.9, F58D2.2, F58D5.2, F58D5.6, F58D5.7, F58E6.5, F58F12.3, F58G1.3, F58H1.6, F59A1.15, F59A3.12, F59B2.15, F59C6.16, F59C6.3, egc-3, fbf-1, fbf-2, fbxa-101, fbxa-106, fbxa-107, fbxa-108, fbxa-114, fbxa-125, fbxa-145, fbxa-155, fbxa-180, fbxa-192, fbxa-193, fbxa-196, fbxa-197, fbxa-198, fbxa-202, fbxa-203, fbxa-206, fbxa-210 (PMID 26418576)
- fbxa-211, fbxa-215, fbxa-218, fbxa-60, fbxa-69, fbxc-44, fbxc-45, fbxc-58, fbxl-2, fem-3, fer-1, fipr-3, fipr-4, fipr-5, fipr-7, fipr-9, fis-1, flh-1, fog-2, folt-2, frk-1, ftr-1, fubl-4, fut-3, fzy-1, gex-5, gfat-2, gipc-1, gipc-2, gkow-1, glct-6, gld-1, gld-3, gldi-5, glh-1, glh-2, glh-3, glh-4, gln-2, gln-4, gln-5, gln-6, glna-3, glp-1, gna-2, got-2.1, gpa-16, gpd-1, gpd-4, gpdh-1, gras-1, grif-1, grsp-3, gskl-1, gskl-2, gsp-3, gsp-4, gst-7, gtap-1, gtsf-1, gyg-2, H04D03.2, H04J21.1, H05L14.1, H05L14.2, H06A10.1, H06I04.5, H20J04.1, H34I24.1, H34I24.2, hal-3, har-2, hasp-2, hcp-1, hcp-2, hcp-3, hcp-4, hdl-1, hdl-2, herd-1, heri-1, hil-4, hil-5, him-14, him-18, him-3, him-6, him-8, his-68, his-70, his-74, hmg-12, hmg-3, hmg-5, hmit-1.1, hmit-1.2, hpo-32, hpo-40, hpo-42, hpo-9, hpr-17, hrde-1, hrg-11.2, hrpk-2, htas-1, htp-1, htp-2, htp-3, htrl-1, hus-1, hxk-1, hzl-1, icmt-1, idpc-2, idpc-4, idpc-5, idpc-6, idpp-11, ife-3, ifet-1, iff-1, ify-1, ima-1, ins-37, inx-21, inx-22, inx-8, inx-9, ipla-5, irld-14, irld-18, irld-3, irld-8, K01D12.15, K01H12.4, K02F6.3, K03H1.12, K03H1.7, K03H1.9, K04F10.3, K04H4.5, K05F1.9, K06A1.2, K06A4.8, K06A5.2, K06B4.15, K06H7.8, K07A1.1, K07A1.13, K07A1.17 (PMID 26418576)
- K07A1.4, K07A1.5, K07A3.3, K07F5.14, K07F5.6, K07F5.8, K07H8.5, K08A2.2, K08C9.1, K08C9.2, K08E4.7, K08F4.3, K08F4.5, K08H2.10, K09B11.5, K09C6.7, K09C6.8, K09F6.3, K09G1.2, K10D2.5, K10D2.8, K11C4.1, K11D12.13, K11D2.4, K11H3.2, K11H3.4, K11H3.8, K12D12.5, K12H4.7, kbp-1, kbp-3, kbp-4, kbp-5, kca-1, kel-10, kin-14, kin-21, kin-24, kin-5, klc-1, klp-10, klp-15, klp-18, kmo-2, knl-3, kola-3, lab-1, lbp-9, let-391, let-99, lido-14, lido-16, lido-18, lido-8, lin-54, lotr-1, lpd-2, lsl-1, lst-5, ltah-1.2, M02D8.2, M04G7.2, M05B5.1, nte-2, M116.5, M117.4, M117.6, M176.9, M28.10, M28.9, M70.1, M70.3, madf-6, maph-1.2, marc-3, math-14, mau-2, mboa-4, mcm-2, mcm-7, mct-1, mct-4, mct-5, mctp-1, mdf-2, mec-15, meg-3, mei-2, melo-2, melo-3, memi-1, memi-2, memi-3, mesp-1, mex-1, mex-3, mex-5, mex-6, mfsd-8.2, mina-1, mip-1, mip-2, mlc-7, mlp-1, mom-5, mppe-1, mps-3, mpst-4, mpz-3, mpz-4, mre-11, mrp-3, msd-2, msd-4, msh-2, msh-5, msh-6, msp-142, msp-152, msp-19, msp-3, msp-33, msp-36, msp-38, msp-40, msp-42, msp-45, msp-49, msp-50, msp-51, msp-53, msp-55, msp-56, msp-57, msp-59, msp-64, msp-65, msp-76, msp-77, msp-78, msp-81, msrp-1, msrp-2, msrp-3, msrp-5, msrp-6, mstr-2, mzt-1, nac-1, nas-1 (PMID 26418576)
- nas-11, nas-20, nas-9, nasp-2, ndc-80, ndg-4, nduf-2.2, nefr-1, nep-10, nep-13, nep-20, nep-5, nep-8, nep-9, nfx-1, nhr-76, nhx-1, nkb-2, nlp-26, nlp-27, nlp-28, nmy-1, noca-1, nol-16, nop-1, nse-4, nspa-4, nspb-6, nspd-1, nspd-10, nspd-2, nspd-3, nspd-4, nspd-5, nspd-6, nspd-7, nspd-9, nspe-1, nspe-2, nspg-12, nsph-1.1, nsph-2, nsph-3.1, nsph-3.2, nssp-41, nssp-43, nssp-46, nxf-2, nyn-1, nyn-3, oac-20, oac-50, oac-9, oct-1, ogr-2, oma-1, oma-2, oops-1, orc-5, osp-1, pal-1, pals-24, papl-1, parn-1, pash-1, pck-3, pei-1, perm-1, perm-2, perm-4, pes-8, pfk-1.2, pgl-1, pgl-2, pgl-3, pgp-5, pgp-6, pgph-2, pgph-3, pid-2, pid-3, pid-4, pif-1, pks-1, plk-2, plk-3, pmp-1, pold-2, polk-1, poml-3, popl-1, pos-1, pot-2, pph-2, pph-4.2, ppw-2, pqn-2, pqn-31, pqn-54, pqn-63, prde-1, prg-1, prg-2, psf-3, pssy-2, ptp-5.1, ptp-5.2, ptp-5.3, pud-1.1, pud-3, puf-11, puf-5, puf-6, puf-7, puf-8, R01H2.2, R01H2.4, R02D5.7, R02F2.4, R03A10.5, R03D7.2, R04A9.9, R04F11.3, R05D7.2, R05H5.3, R06B10.1, R06C7.2, R07B7.2, R07C3.13, R07E5.15, R07E5.6, R08A2.1, R08A2.2, R08C7.5, R08C7.8, R08D7.5, R09E10.1, R09E10.2, R102.10, R102.3, R105.1, R10E4.7, R10E9.2, R10F2.6, R119.1, R11A8.1, R11E3.1, R11H6.4, R12B2.3, R13A1.3 (PMID 26418576)
- R148.4, R148.7, R155.3, R160.3, rad-50, rad-51, rbm-3.1, rbmx-2, rcat-1, rde-8, rec-8, rga-3, rif-1.1, rmd-1, rmd-3, rme-2, rmh-1, rnf-1, rnh-1.1, rnh-1.2, rnh-1.3, rnh-2, rod-1, rol-1, rpl-11.1, rpn-6.2, rtel-1, sahd-1, sams-5, scl-23, scrm-5, scrm-6, scrm-7, scrm-8, sdha-2, sdz-27, sep-1, set-1, set-22, set-24, set-32, set-5, set-9, sfxn-1.1, sfxn-1.2, sgo-1, simr-1, sip-1, ska-3, skpo-1, skpo-3, skpt-1, skr-17, skr-2, slc-17.4, sld-2, slfl-3, slfl-4, smc-5, smc-6, smz-1, smz-2, sna-1, sna-2, snb-6, snf-2, snf-9, snpc-1.1, snpc-1.2, snpc-3.4, snrp-40.2, spc-2, spch-1, spch-2, spch-3, spe-10, spe-11, spe-12, spe-15, spe-17, spe-18, spe-4, spe-41, spe-42, spe-44, spe-46, spe-47, spe-49, spe-5, spe-51, spe-54, spe-57, spe-58, spe-6, spe-8, spe-9, spig-15, spig-20, spl-2, spn-4, spsb-2, spsp-1, sri-40, srp-2, srpr-2.1, srsx-34, ssp-10, ssp-16, ssp-31, ssp-34, ssq-1, ssq-2, ssq-3, ssq-4, sss-1, sss-2, sst-20, sth-1, stha-3, str-146, str-176, such-1, suds-3, sun-1, swah-1, swd-2.1, sws-1, sygl-1, syp-1, syp-2, syp-3, syp-4, syp-5, syp-6, syx-4, szy-4, T01C3.2, T01C3.3, T01C8.3, T02B11.9, T02G5.4, T03F6.10, T03F6.6, T03F6.8, T04A8.8, T04B2.7, T04C12.7, T04D3.1, T04D3.8, T04F3.3 (PMID 26418576)
- T04F8.8, T05A7.1, T05A7.6, T05B9.1, T05C12.1, T05D4.5, T05F1.5, T05F1.8, T05H10.4, T06C10.3, T07A5.1, T08B2.11, T08B6.4, T08B6.9, T08G11.2, T08G3.4, T08G3.7, T08H10.3, T09A12.1, T09B4.2, T09B4.3, T09F5.10, T10B5.2, T10B5.8, T10C6.10, T10E9.1, T10E9.2, T10E9.4, T11F8.4, T12B3.2, T12C9.7, T12G3.6, T13F2.6, T13F2.9, T13F3.6, T13F3.8, T14B4.3, T15B12.2, T16A1.2, T16A9.5, T16G12.3, T16G12.4, T16G12.7, T16G1.5, T19H12.2, T20F5.7, T21B10.4, T21C9.13, T21D12.12, T21G5.1, T22B3.3, T22B7.7, T22C1.5, T22C1.8, T22C1.9, T22D1.5, T23B3.5, T23F11.2, T23F6.3, T23G11.1, T24C4.5, T24D1.2, T24D1.3, T25B2.2, T25B9.6, T25E4.1, T26A5.2, T26G10.1, T27A3.5, T27E7.1, T28A8.3, T28A8.4, T28A8.5, T28A8.6, T28A8.8, T28B8.4, T28C6.5, T28F4.3, T28H11.7, taf-11.2, taf-8, tag-124, tag-290, tag-344, tbc-6, tbx-34, tdpt-1, thk-1, thn-2, thum-3, tim-1, tipn-1, tkr-3, tofu-1, tofu-2, tofu-5, tofu-6, tofu-7, tost-1, trcs-1, trt-1, try-14, try-16, try-7, tsp-19, ttbk-3, ttbk-4, ttbk-5, ttbk-8.1, ttbk-8.2, ttr-12, ttr-14, ttr-15, ttr-17, ttr-2, ttr-3, ttr-34, ttr-51, ttr-59, ttr-7, ttr-9, twk-6, txt-1, uad-2, ugt-29, ugt-30, ugt-4, ugt-41, ugt-47, ugt-63, ugt-64, ugt-66, ule-2, ule-3, ule-4, ule-5, ulp-5, ung-1, uri-1, usip-1, uvs-1, VF13D12L.3, vha-18, vit-1, vit-2, vit-3, vit-4, vit-5, vit-6, vrk-1 (PMID 26418576)
- vrp-1, W01B11.1, W01B6.5, W01B6.6, W01F3.2, W02A2.8, W02B12.12, W02D7.4, W02D9.4, W02H3.1, W03C9.1, W03D2.6, W03D8.2, W03D8.5, W03D8.9, W03F11.4, W03G1.2, W04A4.2, W04A8.2, W04E12.4, W04E12.5, W05F2.3, W05F2.6, W05G11.2, W06A11.4, W06B4.1, W06D4.3, W06F12.3, W08E3.4, W09C3.2, W09C3.7, W09C3.8, W09D6.4, W10G11.3, wago-1, wago-10, wago-2, wago-4, wdr-12, wdr-5.3, wee-1.3, wht-3, wht-4, wht-5, wht-8, xpa-1, xpg-1, Y102A5C.2, Y105C5A.25, Y105C5A.8, Y105C5B.11, Y105C5B.15, Y105C5B.18, Y105C5B.5, Y106G6D.3, Y106G6G.1, Y106G6H.13, Y110A2AR.1, Y111B2A.1, Y111B2A.2, Y113G7C.1, Y116A8C.23, Y116F11B.7, Y119C1B.1, Y11D7A.3, Y11D7A.7, Y14H12B.2, Y17G9B.4, Y18D10A.11, Y18H1A.15, Y1A5A.1, Y22D7AR.12, Y24D9B.1, Y26E6A.3, Y32B12B.4, Y37D8A.5, Y37E11AL.2, Y37E11B.10, Y37H2A.12, Y38C1AA.7, Y38E10A.17, Y38F1A.1, Y38F1A.7, Y38H6C.15, Y38H8A.4, Y39A1A.2, Y39B6A.10, Y39B6A.18, Y39B6A.25, Y39B6A.30, Y39B6A.31, Y39B6A.42, Y39E4B.11, Y39E4B.5, Y39G10AR.15, Y39G10AR.16, Y39G8C.2, Y39H10B.2, Y40H4A.2, Y40H7A.10, Y41C4A.18, Y41C4A.7, Y42H9B.3, Y43C5B.2, Y43C5B.3, Y43F11A.6, Y43F8A.2, Y43F8C.5, Y43F8C.9, Y44A6D.5, Y44F5A.1, Y45F10B.3, Y45F10C.4, Y45F3A.1, Y45G5AM.7, Y46G5A.34, Y47D3A.13, Y47D3A.5, Y47D7A.15, Y47D9A.3, Y47D9A.5, Y47G6A.25, Y47G6A.26, Y47G6A.33, Y48B6A.5, Y48G10A.2, Y48G1C.13, Y48G1C.5, Y48G9A.11, Y49E10.29, Y49E10.4, Y4C6A.1, Y4C6A.3, Y4C6A.4, Y50D4A.6, Y50D4B.4, Y50E8A.10, Y50E8A.12, Y51B9A.5, Y51H7C.1, Y51H7C.13, Y51H7C.9, Y52E8A.2, Y53C10A.1, Y53C10A.10, Y53C12A.11, Y53C12A.8, Y53F4B.11, Y53F4B.19, Y53F4B.24 (PMID 26418576)
- Y53H1C.3, Y54E10A.17, Y54E2A.8, Y54E2A.9, Y54E5A.2, Y54F10BM.3, Y54G11A.3, Y54G2A.12, Y54G2A.36, Y55B1AR.4, Y57A10A.1, Y57A10A.2, Y57A10A.3, Y57A10A.31, Y57A10A.4, Y57A10A.5, Y57A10A.6, Y57A10A.7, Y57A10B.7, Y57G11A.2, Y57G11B.3, Y57G11C.14, Y57G11C.23, Y57G11C.5, Y57G11C.51, Y57G11C.52, Y57G11C.8, Y57G7A.5, Y57G7A.6, Y59A8B.12, Y62F5A.12, Y65A5A.2, Y65B4A.9, Y65B4BL.3, Y65B4BL.4, Y66A7A.4, Y66A7A.9, Y66C5A.1, Y66D12A.11, Y66D12A.19, Y66D12A.3, Y66D12A.6, Y67A10A.3, Y67A6A.1, Y67D8B.5, Y69A2AR.14, Y69A2AR.19, Y69A2AR.23, Y69E1A.1, Y69E1A.3, Y69E1A.5, Y69E1A.8, Y69F12A.1, Y6E2A.10, Y71G12A.4, Y71G12B.22, Y71G12B.27, Y71G12B.3, Y71G12B.30, Y73B3A.1, Y73B6A.1, Y73B6BL.23, Y73F8A.15, Y73F8A.20, Y75B12B.1, Y75B7B.1, Y75B8A.23, Y76B12C.4, Y79H2A.2, Y80D3A.8, Y82E9BR.2, Y87G2A.16, Y95B8A.4, Y95D11A.3, Y97E10AR.3, ZC155.4, ZC250.5, ZC308.4, ZC317.6, ZC317.7, ZC404.2, ZC412.5, ZC434.8, ZC477.2, ZC477.7, ZC513.3, ZC581.10, ZC581.2, ZC581.7, zhp-1, zhp-2, zhp-3, zim-1, zim-2, zim-3, zipt-7.1, ZK1025.1, ZK1037.6, ZK105.1, ZK1053.2, ZK1053.6, ZK1098.12, ZK1098.6, ZK1128.3, ZK1225.4, ZK1248.11, ZK1248.15, ZK1248.5, ZK1251.5, ZK1320.3, ZK287.7, ZK287.9, ZK353.4, ZK354.2, ZK354.3, ZK354.6, ZK354.8, ZK380.t2, ZK418.2, ZK484.6, ZK484.7, ZK507.3, ZK512.7, ZK546.5, ZK546.7, ZK596.2, ZK616.5, ZK616.61, ZK616.8, ZK622.1, ZK632.11, ZK632.2, ZK637.6, ZK666.8, ZK673.6, ZK688.10, ZK688.12, ZK688.9, ZK783.6, ZK795.2, ZK809.1, ZK809.5, ZK813.1, ZK84.2, ZK858.2, ZK858.8, ZK892.3, ZK892.5, ZK930.4, ZK930.6 (PMID 26418576)
- ZK938.1, ZK945.6, ZK945.7, ZK973.1, ZK973.8, ztf-15, ztf-26, ztf-28, ztf-31 (PMID 26418576)

The compound results in increased expression of mRNA:
- acs-3, atf-2, atf-8, B0205.4, bus-1, bus-17, bus-18, C01F1.5, C08G9.2, C09F9.2, C11H1.5, C14A4.9, C15F1.2, C17B7.2, C17B7.5, C17F4.2, C26B9.7, C27A7.8, C29F3.3, C33B4.2, C34F6.1, C37E2.2, C50F7.5, C54C8.4, cdh-10, cdh-12, cdh-7, chtb-1, clec-180, clec-225, clec-233, clec-60, cnc-3, col-10, col-128, col-166, col-169, col-17, col-176, col-41, col-46, col-54, col-90, cuti-1, cutl-17, cutl-28, cutl-29, cutl-9, cyn-17, cyp-13A10, cyp-13B1, cyp-34A1, D1054.9, dbd-2, dpy-1, dpy-2, dpy-20, dpy-3, dpy-6, dpy-7, dpy-8, dpy-9, egl-46, F14F9.8, F18C5.5, F20G2.3, F23H12.5, F25D1.3, F30A10.2, F30H5.3, F32B4.8, F32D1.11, F33H2.8, F35D2.1, F35D2.2, F40F9.10, F44E2.4, F45D3.2, F49C5.11, F49E10.2, F49E11.2, F49F1.14, F53B3.5, F55F3.4, F56D2.3, F57F5.3, F57H12.6, fkb-3, fkb-4, fkb-5, fkb-7, fozi-1, grd-13, grl-12, grl-15, grl-26, H02F09.3, H03E18.1, H31G24.1, H42K12.3, ham-1, hmbx-1, igcm-1, K02E7.1, gtnt-33, K07H8.8, K08E7.5, lad-2, let-653, lipl-6, lips-6, lpr-1, lpr-3, lpr-4, lpr-5, lpr-6, lpr-7, M03A1.8, mab-3, mam-4, meic-1, mlt-11, mlt-9, mltn-1, mltn-3, myrf-1, nas-15, nas-29, nas-3, nhr-113, nhr-155, nhr-25, nhr-265, nhr-74, nhr-91, noah-1, noah-2, oac-29, oac-34, osr-1, peb-1, pho-6, pqn-13, ptr-10, ptr-25, ptr-4, qua-1, R01E6.2, R03H10.2, R04B3.1 (PMID 26418576)
- gtnt-37, R05H11.2, R07E3.6, dbd-18, rml-3, rml-4, rocf-1, spi-1, spia-1, spig-4, srap-1, src-2, srf-5, srlf-3, srlf-34, strm-1, sups-1, swip-10, sym-1, T01D3.3, T03G6.1, T05C1.3, T06G6.6, T13F2.4, T14B4.19, T19C3.3, T20F5.4, T23F6.5, T26C5.2, tba-8, trp-4, twk-11, unc-31, W03D8.11, wrt-1, wrt-10, Y102A11A.5, Y105E8A.13, Y116F11B.2, Y37A1B.7, Y38H6C.16, Y39G8B.9, Y41G9A.5, Y46G5A.36, Y46G5A.38, Y48E1B.8, Y49F6B.12, Y57A10A.24, Y58A7A.2, Y64H9A.2, Y65B4BL.1, Y6D1A.2, Y73E7A.8, Y75B7AR.1, ZC123.1, ZC84.1, ZK1307.7, gtnt-54, zmp-2, ztf-30 (PMID 26418576)
- gst-1 (PMID 23721876)

The compound results in increased expression of protein:
- gst-1 (PMID 23721876)

Interactions in context:
- CED-3 protein results in increased susceptibility to the compound (PMID 23721876)
- CSP-1 protein results in increased susceptibility to the compound (PMID 23721876)
- DJR-1.1 mutant form promotes the reaction [the compound results in increased abundance of Reactive Nitrogen Species] (PMID 24452053)
- DJR-1.1 mutant form promotes the reaction [the compound results in increased abundance of Reactive Oxygen Species] (PMID 24452053)
- DJR-1.1 mutant form results in increased susceptibility to the compound (PMID 24452053)
- SNCA gene inhibits the reaction [DJR-1.1 mutant form results in increased susceptibility to the compound] (PMID 24452053)
- GST-1 protein results in decreased susceptibility to the compound (PMID 23721876)
- JNK-1 protein inhibits the reaction [GST-1 protein results in decreased susceptibility to the compound] (PMID 23721876)
- JNK-1 protein results in increased susceptibility to the compound (PMID 23721876)
- LPR-5 results in decreased susceptibility to the compound (PMID 26418576)
- PDR-1 mutant form promotes the reaction [the compound results in increased abundance of Reactive Nitrogen Species] (PMID 24452053)
- PDR-1 mutant form promotes the reaction [the compound results in increased abundance of Reactive Oxygen Species] (PMID 24452053)
- PDR-1 mutant form results in increased susceptibility to the compound (PMID 24452053)
- PINK-1 mutant form promotes the reaction [the compound results in increased abundance of Reactive Nitrogen Species] (PMID 24452053)
- PINK-1 mutant form promotes the reaction [the compound results in increased abundance of Reactive Oxygen Species] (PMID 24452053)
- SKN-1 protein results in decreased susceptibility to the compound (PMID 23721876)
- [WDR-23 protein results in decreased expression of SKN-1 protein] which affects the susceptibility to the compound (PMID 23721876)
- SMF-1 protein results in increased susceptibility to the compound (PMID 23721876)

Compound: manganese chloride (MeSH C025340)
